Dinoprostone
Bos taurus, Comparative Toxicogenomics Database, MeSH D015232

Dinoprostone results in decreased expression of mRNA:
- PTGER2, PTGER4 (PMID 22120546)

Dinoprostone results in increased expression of mRNA:
- PTGER3, PTGFR (PMID 22120546)

Interactions in context:
- Dinoprostone inhibits the reaction [[TNF protein co-treated with IFNG protein] results in increased activity of CASP3 protein] (PMID 18463360)
- Dinoprostone inhibits the reaction [[TNF protein co-treated with IFNG protein] results in increased expression of CASP3 mRNA] (PMID 18463360)
- Dinoprostone inhibits the reaction [[TNF protein co-treated with IFNG protein] results in increased expression of CASP8 mRNA] (PMID 18463360)
- GNRH1 protein results in increased abundance of Dinoprostone (PMID 16514196, 17332517)
- Indomethacin inhibits the reaction [GNRH1 protein results in increased abundance of Dinoprostone] (PMID 16514196)
- trilostane inhibits the reaction [GNRH1 protein results in increased abundance of Dinoprostone] (PMID 17332517)
- Dinoprostone results in decreased susceptibility to [TNF protein co-treated with IFNG protein] (PMID 18463360)
- Indomethacin inhibits the reaction [Dinoprostone results in decreased susceptibility to [TNF protein co-treated with IFNG protein]] (PMID 18463360)
- N-(2-cyclohexyloxy-4-nitrophenyl)methanesulfonamide inhibits the reaction [Dinoprostone results in decreased susceptibility to [TNF protein co-treated with IFNG protein]] (PMID 18463360)
- onapristone inhibits the reaction [Dinoprostone results in decreased susceptibility to [TNF protein co-treated with IFNG protein]] (PMID 18463360)
- PTGS2 protein promotes the reaction [Dinoprostone results in decreased susceptibility to [TNF protein co-treated with IFNG protein]] (PMID 18463360)
- PTGS1 protein results in increased chemical synthesis of Dinoprostone (PMID 14508638)
- [sodium arsenite results in increased expression of PTGS2 protein] which results in increased abundance of Dinoprostone (PMID 12392964)
- Indomethacin inhibits the reaction [TNF protein results in increased secretion of Dinoprostone] (PMID 17192516)
- TNF protein results in increased abundance of Dinoprostone (PMID 19092986)
- TNF protein results in increased secretion of Dinoprostone (PMID 17192516)

Effects on cell and tissue processes:
- Dinoprostone results in increased activation of adenylate cyclase activity, in Trabecular Meshwork, Subcellular Fractions (PMID 8103041)
- Dinoprostone inhibits the reaction [FGF2 results in increased cell population proliferation], in Cornea, Epithelial Cells (PMID 16963022)
- [Arachidonic Acid results in increased negative regulation of prostaglandin secretion] which results in increased secretion of Dinoprostone, in Endometrium, Cells, Cultured (PMID 29705296)
- [[Glyphosate co-treated with Agrochemicals] results in increased negative regulation of prostaglandin secretion] which results in increased secretion of Dinoprostone, in Endometrium, Cells, Cultured (PMID 29705296)
- [Glyphosate results in increased negative regulation of prostaglandin secretion] which results in decreased secretion of Dinoprostone, in Endometrium, Cells, Cultured (PMID 29705296)
- [Malathion results in increased positive regulation of prostaglandin secretion] which results in increased secretion of Dinoprostone, in Cervix Uteri, Myocytes, Smooth Muscle (PMID 34343560)
